MV F/H to CD28-PI3K signaling pathway
KEGG network element N00684, Homo sapiens
Type: Pathogen

## Definition
(F,H) -> CBLB -| PI3K

## Steps
(1) (F,H) activates CBLB.
(2) CBLB inhibits PI3K (PIK3CA, PIK3CB, PIK3CD).

## Perturbants
* K19379 (F)  F; Morbillivirus fusion glycoprotein F0
* K19378 (H)  H; Morbillivirus hemagglutinin glycoprotein

## Genes
* CBLB; Cbl proto-oncogene B (GeneID 868)
* PIK3CA; phosphatidylinositol-4,5-bisphosphate 3-kinase catalytic subunit alpha (GeneID 5290)
* PIK3CB; phosphatidylinositol-4,5-bisphosphate 3-kinase catalytic subunit beta (GeneID 5291)
* PIK3CD; phosphatidylinositol-4,5-bisphosphate 3-kinase catalytic subunit delta (GeneID 5293)

## Network maps
* TCR/BCR signaling (nt06537)
* Measles virus (MV) (nt06169)

## Pathways
* Measles (hsa05162)

## Diseases
* Measles (H00394)

## References
* Griffin DE. Measles virus-induced suppression of immune responses. Immunol Rev 236:176-89 (2010) doi:10.1111/j.1600-065X.2010.00925.x
* Schneider-Schaulies S and Dittmer U. Silencing T cells or T-cell silencing: concepts in virus-induced immunosuppression. J Gen Virol 87:1423-38 (2006) doi:10.1099/vir.0.81713-0
* Avota E et al. Measles virus interacts with and alters signal transduction in T-cell lipid rafts. J Virol 78:9552-9 (2004) doi:10.1128/JVI.78.17.9552-9559.2004
* Avota E et al. Cytoskeletal dynamics: concepts in measles virus replication and immunomodulation. Viruses 3:102-17 (2011) doi:10.3390/v3020102
